Translationally-controlled tumor protein (gene TPT1, UniProt P13693, HMDBP08050, locus 13q14); also called Fortilin, HRF, Histamine-releasing factor, TCTP, p23

Organism: Homo sapiens
Location: Cytoplasm
General function: Involved in calcium ion binding
Specific function: Involved in calcium binding and microtubule stabilization
Domains: TCTP (PF00838)

Associated metabolites
Calcium

References
PMID 14702039, PMID 15489334, PMID 1286669, PMID 19608861, PMID 18669648, PMID 17287340, PMID 15057823, PMID 9150946, PMID 1286667, PMID 16548883, PMID 2813067, PMID 7542803, PMID 9059837, PMID 12167714, PMID 15319436, PMID 15162379, PMID 15958728